Myxochromide S3
KEGG compound C15716

## Properties
  Formula: C40H56N6O8
  Exact mass: 748.416
  Mol weight: 748.908
  Sequence: 0 FA  1 Thr  2 Leu  3 Ala  5 Ala  6 Gln  (Cyclization: 1-6)
  Type: NRP
  Organism: Stigmatella aurantiaca
  Gene: 0 mchA [UP:Q50JA4]; 1-2 mchB [UP:Q50JA3]; 3-6 mchC [UP:Q50JA2]

## Comment
  1 Thr is modified by N-methyl. (i.e. N-Methylthreonine, MeThr)

## Cross-references
  PubChem: 47205042
  ChEBI: 80046
  NIKKAJI: J2.795.767F
